Relations of Homo sapiens APOL1 in Comparative Toxicogenomics Database, through Pathway Commons
This database curates links between chemicals and genes. Its gene-to-gene pairs are inferred by rule, often only because both genes are linked to the same chemical, so the cited papers may not show a direct effect.

APOL1 has its expression controlled by IFNG; PPARG [PMID 16197558]; TGFB1 [PMID 30165855].
APOL1 has its state changed by CA1 [PMID 23720494, 23896426]; EGF [PMID 1502195, 23896426]; HSPA1B [PMID 16513158, 23896426]; IFNA1 [PMID 16005709, 23896426]; IFNA13 [PMID 16005709, 23896426]; IFNG [PMID 19306086, 23896426]; IL1A [PMID 1502195, 9278552, 23896426]; IL1B [PMID 1502195, 23896426]; IL6 [PMID 16513158, 20471814, 21333594, 23896426]; LEP [PMID 10965932, 23896426]; MCOLN1 [PMID 20864526, 23896426]; MIR182 [PMID 22045813, 23896426]; MIR183 [PMID 22045813, 23896426]; MIR96 [PMID 22045813, 23896426]; NBDY [PMID 23720494, 23896426]; NGB [PMID 19154338, 23896426]; PPCDC [PMID 23720494, 23896426]; PSEN1 [PMID 21239495, 23896426]; SLC11A2 [PMID 19306086, 23896426]; SLC30A1 [PMID 18615482, 23896426]; SLC30A2 [PMID 17065149, 17126599, 17349999, 19494234, 19496757, 23896426]; SLC30A3 [PMID 17349999, 23896426]; SLC30A5 [PMID 17234632, 23896426]; SLC30A8 [PMID 16984975, 23896426]; SLC39A1 [PMID 11301334, 12888280, 14525987, 15322118, 17126599, 23896426 and 1 more].
APOL1 has its state changed by SLC39A4 [PMID 12801924, 14709598, 15322118, 17126599, 17202136, 23896426]; SLC39A6 [PMID 12839489, 17126599, 18272141, 23896426]; SLC39A8 [PMID 18390834, 23896426]; SLC8A1 [PMID 10329968, 23896426]; TNF [PMID 7532385, 16513158, 19306086, 23896426]; TRPM7 [PMID 23896426, 30770447]; TRPV5 [PMID 23896426, 23968883]; TRPV6 [PMID 21146870, 23896426].
APOL1 is affected by 1,4-benzoquinone [PMID 31248982]; 17beta-estradiol [PMID 30165855]; 2,3,7,8-tetrachlorodibenzodioxine [PMID 20106945, 21632981]; 3,3',5-triiodo-L-thyronine [PMID 23397585]; BKM120 [PMID 36139627]; Manganese [PMID 17175027]; N(alpha)-methyl-L-tryptophan [PMID 31054353]; Resveratrol [PMID 23557933]; Selenium [PMID 19244175]; Vitamin E [PMID 19244175]; Zinc deficiency; aflatoxin B1 [PMID 21641981, 27153756]; all-trans-retinoic acid [PMID 33167477]; aristolochic acid A [PMID 33212167]; benzo[a]pyrene [PMID 22316170, 27901495]; bisphenol A [PMID 29275510, 30903817]; bortezomib [PMID 20977926]; butanal [PMID 26079696]; cadmium atom [PMID 35301059]; caffeine [PMID 35688186]; calcitriol [PMID 21592394]; cannabidiol [PMID 33244087]; ciglitazone [PMID 16197558]; cisplatin [PMID 27392435]; cyclosporin A [PMID 20106945, 22147139, 25562108].
APOL1 is affected by dioxygen [PMID 20042640]; ethyl methanesulfonate [PMID 23649840]; manganese(II) chloride [PMID 17175027]; methyl methanesulfonate [PMID 23649840]; nickel atom [PMID 25583101]; ochratoxin A [PMID 19287073]; paracetamol [PMID 21420995, 29067470]; sodium arsenite [PMID 34032870]; sotorasib [PMID 36139627]; sulforaphane [PMID 31838189]; sulindac sulfide [PMID 16184548]; testosterone [PMID 21592394]; trametinib [PMID 36139627]; urethane [PMID 28818685]; valproic acid [PMID 29154799].